mir-19
Signalling relations curated in SPIKE. Organism: Homo sapiens.

Family with members: MIR19B1, MIR19A, MIR19B2
Downstream: mir-19 inhibits (-) ATXN1 [Lee 2008, PMID 18758459]
Downstream: mir-19 inhibits (-) MYLIP [Landais 2007, PMID 17575136]